KDO-lipid A (cpd23628) in ModelSEED biochemistry

formula C102H185N2O32P2, charge -5, mass 2016.0; SMILES CCCCCCCCCCCCCC(=O)O[C@H](CCCCCCCCCCC)CC(=O)O[C@@H]1[C@@H](NC(=O)C[C@@H](CCCCCCCCCCC)OC(=O)CCCCCCCCCCC)[C@H](OC[C@H]2O[C@H](OP(=O)([O-])[O-])[C@H](NC(=O)C[C@H](O)CCCCCCCCCCC)[C@@H](OC(=O)C[C@H](O)CCCCCCCCCCC)[C@@H]2O)O[C@H](CO[C@]2(C(=O)[O-])C[C@@H](O)[C@@H](O)[C@@H]([C@H](O)CO)O2)[C@H]1OP(=O)([O-])[O-]; InChIKey AZXYYZACAOTCLK-KZEXERDDSA-I

Synonyms: rough Re LPS

MetaCyc CPD-12903

Formed in:
- H2O [inside] + ATP [inside] + KDO-lipid A [inside] => ADP [inside] + Phosphate [inside] + H+ [inside] + KDO-lipid A [outside] (rxn18681, EC 3.6.3.39)
- H2O + kdo2-lipid a <=> KDO + KDO-lipid A (rxn22230, EC 3.2.1.144)